EC 2.1.1.62: mRNA (2'-O-methyladenosine-N(6)-)-methyltransferase

Reaction catalysed:
- a 5'-end (N(7)-methyl 5'-triphosphoguanosine)-(2'-O-methyladenosine) in mRNA + S-adenosyl-L-methionine = a 5'-end (N(7)-methyl 5'-triphosphoguanosine)-(N(6),2'-O-dimethyladenosine) in mRNA + S-adenosyl-L-homocysteine + H(+)
Comments:
- mRNA containing an N(6),2'-O-dimethyladenosine cap.
Class: Transferases (EC 2.-.-.-) > Transferring one-carbon groups (EC 2.1.-.-) > Methyltransferases (EC 2.1.1.-)
Rhea reactions: a 5'-end (N(7)-methyl 5'-triphosphoguanosine)-(2'-O-methyladenosine) in mRNA + S-adenosyl-L-methionine = a 5'-end (N(7)-methyl 5'-triphosphoguanosine)-(N(6),2'-O-dimethyladenosine) in mRNA + S-adenosyl-L-homocysteine + H(+) (RHEA:22744)

Swiss-Prot proteins (3 in 3 organisms):
- Danio rerio (Zebrafish) (Brachydanio rerio): pcif1 (A0A0R4IKJ1)
- Homo sapiens (Human): PCIF1 (Q9H4Z3)
- Mus musculus (Mouse): Pcif1 (P59114)
